PtmO5, Cytochrome P450 monooxygenase (MITE MITE0000302; uniprot D8L2V0, genpept ACO31280.1)

Organism: Streptomyces platensis
Cluster: platensimycin, platencin, thioplatensimycin, thioplatencin (MIBiG BGC0001140)
Cofactors: Heme, Fe

Reaction 1: hydroxylation, oxidation. PtmO5, a cytochrome P450 monooxygenase, catalyzes the 11S,16S-ether ring formation in Platensimycin biosynthesis
  C[C@@]1(C(=O)O)CCC[C@]2(C)C1CC[C@@]13C[C@@H](CC[C@H]12)[C@](C)(O)C3 => CC12C[C@@]34CCC5[C@](C)(C(=O)O)CCC[C@@]5(C)[C@@H]3[C@@H](C[C@@H]1C4)O2 (The PtmO5 Cytochrome P450 Monooxygenase Catalyzing 11S,16S-Ether Ring formation in PTM Biosynthesis)
  reaction SMARTS: [#6:1]\[#6@@:2]1(-[#6:23]2-[#6@@:9](-[#6@@:11]3/[#6:16]-[#6:15]-[#6@:14]4-[#6@:18](-[#6:20])(/[#8:19])-[#6:17]\[#6@:12]-3(-[#6:21]-[#6:22]-2)-[#6:13]/4)(/[#6:10])-[#6:8]-[#6:7]-[#6:6]-1)-[#6:3](=[#8:5])-[#8:4]>>[#6:20]-[#6:18]12-[#8:19]-[#6@@:16]3\[#6:15]\[#6@@:14]-1-[#6:13]-[#6@:12]1(-[#6@@:11]-3\[#6@@:9]3(\[#6:10])-[#6:23](-[#6@@:2](-[#6:6]-[#6:7]-[#6:8]-3)(-[#6:3](-[#8:4])=[#8:5])/[#6:1])-[#6:22]-[#6:21]-1)/[#6:17]-2
  evidence: Knock-out studies; doi:10.1021/jacs.6b09818

References: doi:10.1021/jacs.6b09818